Glycolysis in Prochlorococcus marinus (strain SARG / CCMP1375 / SS120)

Class: Carbohydrate degradation

Sub-pathway: D-glyceraldehyde 3-phosphate and glycerone phosphate from D-glucose
Step 2 of 4: Glucose-6-phosphate isomerase, gene pgi (Pro_0946), UniProt Q7VBZ6, EC 5.3.1.9
  alpha-D-glucose 6-phosphate = beta-D-fructose 6-phosphate [RHEA:11816]
  Location: Cytoplasm
  Function: Catalyzes the reversible isomerization of glucose-6-phosphate to fructose-6-phosphate.
  Evidence for the pathway: by sequence model

Sub-pathway: D-glyceraldehyde 3-phosphate from glycerone phosphate
Step 1 of 1: Triosephosphate isomerase, gene tpiA (Pro_0901), UniProt Q7VC41, EC 5.3.1.1
  D-glyceraldehyde 3-phosphate = dihydroxyacetone phosphate [RHEA:18585]
  Location: Cytoplasm
  Function: Involved in the gluconeogenesis. Catalyzes stereospecifically the conversion of dihydroxyacetone phosphate (DHAP) to D-glyceraldehyde-3-phosphate (G3P).
  Evidence for the pathway: by sequence model

Sub-pathway: pyruvate from D-glyceraldehyde 3-phosphate
Step 2 of 5: Phosphoglycerate kinase, gene pgk (Pro_0221), UniProt Q7VDZ4, EC 2.7.2.3
  (2R)-3-phosphoglycerate + ATP = (2R)-3-phospho-glyceroyl phosphate + ADP [RHEA:14801]
  Location: Cytoplasm
  Evidence for the pathway: by sequence model
Step 3 of 5: 2,3-bisphosphoglycerate-independent phosphoglycerate mutase, gene gpmI (Pro_1587), UniProt Q7VA78, EC 5.4.2.12
  (2R)-2-phosphoglycerate = (2R)-3-phosphoglycerate [RHEA:15901]
  Cofactors: Mn(2+)
  Function: Catalyzes the interconversion of 2-phosphoglycerate and 3-phosphoglycerate.
  Evidence for the pathway: by sequence model
Step 4 of 5: Enolase, gene eno (Pro_0235), UniProt Q7VDY0, EC 4.2.1.11
  (2R)-2-phosphoglycerate = phosphoenolpyruvate + H2O [RHEA:10164]
  Cofactors: Mg(2+)
  Location: Cytoplasm. Secreted. Cell surface
  Evidence for the pathway: by sequence model
